MNXR171728: reaction in the MetaNetX namespace

Reaction: 2 Fe(II)-[cytochrome b5] + O2 + a 1-O-hexadecyl-2-acyl-sn-glycero-3-phosphoethanolamine = 2 Fe(III)-[cytochrome b5] + a 1-O-(1Z-hexadecenyl)-2-acyl-sn-glycero-3-phosphoethanolamine + 2 H2O
Not balanced or not checked.

The same reaction in each source database:
- Rhea 61960: a 1-O-hexadecyl-2-acyl-sn-glycero-3-phosphoethanolamine + 2 Fe(II)-[cytochrome b5] + O2 + 2 H(+) = a 1-O-(1Z-hexadecenyl)-2-acyl-sn-glycero-3-phosphoethanolamine + 2 Fe(III)-[cytochrome b5] + 2 H2O
